A KEGG ortholog group

[Functional classification]
* KEGG Orthology (KO) > Not Included in Pathway or Brite > Unclassified: metabolism > Enzymes with EC numbers

This ortholog is ETFB lysine methyltransferase.
KEGG ortholog K22843
Symbol: ETFBKMT, METTL20
EC: 2.1.1.-

[Genes in model organisms]
* Homo sapiens (human): ETFBKMT
* Mus musculus (house mouse): Etfbkmt
* Caenorhabditis elegans (nematode): C37A2.6
* Rattus norvegicus (rat): Etfbkmt
* Danio rerio (zebrafish): etfbkmt

[References]
* Malecki J et al. Human METTL20 is a mitochondrial lysine methyltransferase that targets the beta subunit of electron transfer flavoprotein (ETFbeta) and modulates its activity. J Biol Chem 290:423-34 (2015) doi:10.1074/jbc.M114.614115
